Chrna6 (MGI:MGI:106213)
Organism: Mus musculus
Type: Gene Ontology causal activity model

Annotated activities:
- Chrna6 has acetylcholine-gated monoatomic cation-selective channel activity; occurs in ventral tegmental nucleus [mutant phenotype: PMID 11850448]
- Chrna6 has acetylcholine-gated monoatomic cation-selective channel activity; occurs in retina [mutant phenotype: PMID 11850448]
- Chrna6 has acetylcholine-gated monoatomic cation-selective channel activity; occurs in cerebral cortex [mutant phenotype: PMID 11850448]
- Chrna6 has acetylcholine-gated monoatomic cation-selective channel activity; occurs in lateral geniculate nucleus [mutant phenotype: PMID 11850448]
- Chrna6 has acetylcholine-gated monoatomic cation-selective channel activity; occurs in superior colliculus [mutant phenotype: PMID 11850448]
- Chrna6 has acetylcholine-gated monoatomic cation-selective channel activity; occurs in caudate-putamen [mutant phenotype: PMID 11850448]
- Chrna6 acts causally upstream of or within membrane depolarization (occurs in dopaminergic neuron; occurs in corpus striatum) [mutant phenotype: PMID 12944511]
- Chrna6 acts causally upstream of or within regulation of dopamine secretion [mutant phenotype: PMID 12944511]
- Chrna6 has protein binding; input Chrnb2; occurs in corpus striatum [physical interaction: PMID 12944511]
- Chrna6 has protein binding; input Chrna4; occurs in corpus striatum [physical interaction: PMID 12944511]
Other statements:
- Chrna6 (part of acetylcholine-gated channel complex (part of corpus striatum)) [direct assay: PMID 12944511]